Curated chemical-gene interactions, Comparative Toxicogenomics Database
Organism: Phalacrocorax auritus

The compound results in decreased expression of mRNA:
- AOC1, FOXA1, FRZB, IGF1, LIPC, MGMT, MT4, PDK4, POLB, POLK, TTR (PMID 30133003)

The compound results in increased expression of mRNA:
- ALAS1, CYP1A4, CYP3A7, FGF19 (PMID 30133003)

The compound affects the expression of mRNA:
- LSS (PMID 30133003)

Effects on cell and tissue processes:
- the compound results in increased positive regulation of cell death, in Embryo, Nonmammalian, Hepatocytes, Cells, Cultured (PMID 30133003)

Compound: Flame Retardants (MeSH D005411)
